Caption: Abbreviated biosynthetic pathway for 15-acetyl deoxynivalenol and the structures of the common trichothecene myocotoxins. T-2 toxin is an A-type trichothecene with an ester-linked isovaleryl group at C8, whereas DON and nivalenol (NIV) are both B-type trichothecenes with a ketone moiety at C8 and are further differentiated by their substitution patterns at C4. [Color figure can be viewed in the online issue, which is available at www.interscience.wiley.com.]
Paper: Structural and functional characterization of TRI3 trichothecene 15-O-acetyltransferase from Fusarium sporotrichioides. Graeme S Garvey, et al. Protein Sci. 2009 Apr;18(4):747-761. PMC2762587, F1
Pathway figure: Abbreviated biosynthetic pathway for 15-acetyl deoxynivalenol and the structures of the common trichothecene myocotoxins
